costunolide
Rattus norvegicus, Comparative Toxicogenomics Database, MeSH C002602

Costunolide results in increased activity of protein:
- Cat (PMID 20709041)

Interactions in context:
- costunolide inhibits the reaction [Streptozocin results in decreased secretion of INS1 protein] (PMID 19007766)
